MYL12A: pathway-derived functional interactions
Reactome functional interaction network. Organism: Homo sapiens.

- MYL12A acts on [catalysis, same complex, shared input] CALD1, ITGA1, ITGB5, LMOD1, PXN, SORBS1, SORBS3, TLN1, TPM1, TPM2, TPM3, TPM4, VCL.
- MYL12A acts on and is acted on by [catalysis, same complex, shared input] MYH11.
- MYL12A acts on and is acted on by [catalysis, shared input] MYL10, MYL11, MYL12B, MYL5, MYL6, MYL6B, MYL7, MYL9.
- MYL12A is acted on by [catalysis] ARHGEF7, EFNB1, EFNB2, EFNB3, EPHB1, EPHB2, EPHB3, EPHB4, EPHB6, FYN, GIT1, MYLK, NCK2, PAK1, PAK3, RAC1, SRC.
- MYL12A is functionally linked, without direction, to [same reaction] CALM3.